EC 2.7.1.20: adenosine kinase (BRENDA) (part 2 of 7)
Reaction: ATP + adenosine = ADP + AMP

Chang, C.H.; Brockman, R.W.; Bennett, L.L. Adenosine kinase from L1210 cells. Purification and some properties of the enzyme (1980), J. Biol. Chem., 255, 2366-2371.
Organisms: Mus musculus
Substrates and products: ATP + adenosine -> ADP + AMP (strictly specific for adenosine); CTP + adenosine -> CDP + AMP (CTP is a poor substrate); GTP + adenosine -> GDP + AMP (best substrate); ITP + adenosine -> IDP + AMP (about half as effective as GTP); ITP + adenosine -> IDP + AMP (about half as effective as ATP); UTP + adenosine -> UDP + AMP (UTP is a poor substrate)
Metals and ions: Ca2+ (activation); Co2+ (can partially substitute for Mg2+); Co2+ (activation); Fe2+ (activation); Fe2+ (sulfate form is more effective than the chloride form); Mg2+ (requirement); Mg2+ (the chloride form is more effective than the sulfate form); Mn2+ (can partially substitute for Mg2+); Mn2+ (activation); Ni2+ (can partially substitute for Mg2+); Ni2+ (activation); Zn2+ (no activation)
Activators (+): bovine serum albumin; no activation by polyamines
Inhibitors (-): Mg2+ (above 0.7 mM); no inhibition by polyamines
KM: 0.0017 mM for adenosine (pH 6.8, 37ºC, 12 mM ATP and 3 mM MgCl2); 0.002 mM for adenosine (pH 6.8, 37ºC, 1 mM ATP and 0.7 mM MgCl2)
Specific activity: 0.305 µmol/min/mg
Localisation: cytosol
Source tissue: Ehrlich ascites carcinoma cell; leukemia cell (L1210, implanted in mice)
Molecular weight: 56000 Da (PAGE, sucrose density gradient centrifugation, gel filtration)
pH optimum: the pH-optimum is a function of the ATP/Mg2+ ratio; 6.8
Temperature optimum: 37 °C (assay at)
Thermal stability: 25-37 °C (60 min stable at pH 6.8)
Stability: bovine serum albumin stabilizes
Storage: -20°C, in 45% sucrose, at least 1 month
Purification: streptomycin sulfate and ammonium sulfate fractionation, chromatography on DEAE-cellulose and affinity chromatography

Henderson, J.F.; Mikoshiba, A.; Chu, S.Y.; Caldwell, I.C. Kinetic studies of adenosine kinase from Ehrlich ascites tumor cells (1972), J. Biol. Chem., 247, 1972-1975.
Organisms: Mus musculus
Reaction and mechanism: ATP + adenosine = ADP + AMP (mechanism)
Substrates and products: ATP + 6-methylmercaptopurine riboside -> ADP + 6-methylmercaptopurine-D-riboside 5'-phosphate; ATP + adenosine -> ADP + AMP
Inhibitors (-): 6-Methylmercaptopurine riboside (and analogs); 6-methylmercaptopurine riboside phosphate (product inhibition, competitive with respect to ATP and noncompetitive with respect to 6-methylmercaptopurine ribonucleoside); 7-beta-D-ribofuranosyl-pyrrolo-(2,3-d)-pyrimidine (competitive with respect to 6-methylmercaptopurine riboside and noncompetitive with respect to ATP); adenosine (competitive with respect to 6-methylmercaptopurine riboside); ADP (noncompetitive with respect to ATP and 6-methylmercaptopurine ribonucleoside at low concentrations of the substrates; product inhibition); ATP-analogs
Ki: 0.015 mM for 7-beta-D-ribofuranosyl-pyrrolo-(2,3-d)-pyrimidine (pH 6.0, 37ºC); 0.06 mM for ADP (pH 6.0, 37ºC); 0.16 mM for 6-methylmercaptopurine riboside phosphate (pH 6.0, 37ºC); 0.26 mM for adenosine (pH 6.0, 37ºC)
KM: kinetic study; 0.01 mM for 6-Methylmercaptopurine riboside (pH 6.0, 37ºC); 0.025 mM for ATP (pH 6.0, 37ºC)
Source tissue: Ehrlich ascites carcinoma cell
Storage: -20°C, partially purified, 1 year
Purification: ammonium sulfate fractionation and gel filtration, 15-20fold purification; partial

Guranowski, A. Plant adenosine kinase: purification and some properties of the enzyme from Lupinus luteus seeds (1979), Arch. Biochem. Biophys., 196, 220-226.
Organisms: Lupinus luteus
Protein: yellow lupin, var. Popularny
Substrates and products: ATP + adenosine -> ADP + AMP (specificity); ATP + adenosine -> ADP + AMP (best substrates); ATP + adenosine -> ADP + AMP (MgATP2- is the true substrate); ATP + adenosine-1-N-oxide -> ADP + adenosine-1-N-oxide 5'-phosphate; ATP + N6-methyladenosine -> ADP + N6-methyladenosine 5'-phosphate; CTP + adenosine -> CDP + AMP (no activity with CTP as substrate); GTP + adenosine -> GDP + AMP; ITP + adenosine -> IDP + AMP (about half as effective as ATP); UTP + adenosine -> UDP + AMP (no activity with UTP as substrate)
Metals and ions: Ba2+ (can partially substitute for Mg2+); Ba2+ (activation); Ca2+ (activation); Ca2+ (as good as Mg2+); Co2+ (activation); Co2+ (more efficient than Mg2+); Mg2+ (requirement); Mn2+ (activation); Mn2+ (more efficient than Mg2+); Be2+, Sr2+, Cu2+ are inactive; Ni2+ (can partially substitute for Mg2+); Ni2+ (activation); Zn2+ (no activation)
Inhibitors (-): NEM (2-mercaptoethanol protects); p-hydroxymercuribenzoate (2-mercaptoethanol reverses)
KM: 0.00125-0.002 mM for adenosine (pH 7.35, 30ºC); 0.3 mM for ATP (pH 7.35, 30ºC)
Specific activity: 2.79 µmol/min/mg
Localisation: cytosol
Source tissue: seed
Subunits: monomer (1 * 38000, SDS-PAGE)
Molecular weight: 38000 Da (SDS-PAGE); 40000 Da (gel filtration)
pH optimum: 7-7.5
Temperature optimum: 30 °C (assay at)
Stability: repeated freezing inactivates
Storage: -20°C, concentrated enzyme solution, at least 3 months
Purification: ammonum sulfate fractionation, chromatography on aminohexyl-Sepharose and gel filtration

Kidder, G.W. Adenosine kinase from Trypanosoma cruzi (1982), Biochem. Biophys. Res. Commun., 107, 381-388.
Organisms: Trypanosoma cruzi
Protein: trypanosomatid flagellate
Substrates and products: ATP + adenosine -> ADP + AMP; GTP + adenosine -> GDP + AMP (equally effective as ATP); ITP + adenosine -> IDP + AMP (less than with ATP)
Metals and ions: Mg2+ (requirement)
Inhibitors (-): 4-Amino-5-imidazolecarboxamide riboside; 6-dimethylaminopurine riboside; 6-mercaptopurine riboside (weak inhibition); 6-methylaminopurine riboside; 6-methylmercaptopurine riboside phosphate; 8-azaguanosine (weak inhibition); adenosine; ATP (no inhibition); deoxyadenosine; Deoxycoformycin; deoxyguanosine; guanosine (weak inhibition); Mg2+ (not); tubercidin; Xanthosine (weak inhibition)
Localisation: cytosol
pH optimum: 8
Temperature optimum: 35 °C (assay at)
Thermal stability: heat labile; 55 °C (1 min, inactivation)
Stability: ATP or GTP stabilizes during gel filtration; does not withstand dialysis against Tris-dithioerythritol buffer, pH 8, with or without 1 mM ATP
Storage: -80°C to -20°C, 6 months; 4°C, with DTT or 2-mercaptoethanol, about 90% loss of activity, ATP or GTP does not stabilize

Datta, A.K.; Bhaumik, D.; Chatterjee, R. Isolation and characterization of adenosine kinase from Leishmania donovani (1987), J. Biol. Chem., 262, 5515-5521.
Organisms: Leishmania donovani, Leishmania donovani UR6
Protein: UR6 strain [Leishmania donovani, Leishmania donovani UR6]
Substrates and products: ATP + 6-methylmercaptopurine riboside -> ADP + 6-methylmercaptopurine-D-riboside 5'-phosphate [Leishmania donovani]; ATP + adenosine -> ADP + AMP (best substrates) [Leishmania donovani, Leishmania donovani UR6]; ATP + tubercidin -> ADP + tubercidin 5'-phosphate [Leishmania donovani, Leishmania donovani UR6]; CTP + adenosine -> CDP + AMP (CTP is a poor substrate) [Leishmania donovani, Leishmania donovani UR6]; GTP + adenosine -> GDP + AMP [Leishmania donovani, Leishmania donovani UR6]; UTP + adenosine -> UDP + AMP (UTP is a poor substrate) [Leishmania donovani, Leishmania donovani UR6]
Metals and ions: Ba2+ (no activation) [Leishmania donovani]; Ca2+ (not) [Leishmania donovani]; Mg2+ (requirement) [Leishmania donovani]; Mg2+ (reactive species: MgATP2-) [Leishmania donovani]; Mn2+ (activation) [Leishmania donovani]
Inhibitors (-): 6-Methylmercaptopurine riboside (strong inhibition, substrate inhibition) [Leishmania donovani]; adenosine (no inhibition) [Leishmania donovani]; ATP (free form, above 0.5 mM) [Leishmania donovani]; deoxyadenosine [Leishmania donovani]; deoxyguanosine (no inhibition) [Leishmania donovani]; EDTA [Leishmania donovani]; guanosine (no inhibition) [Leishmania donovani]; Mg2+ (not) [Leishmania donovani]; no inhibition by S-adenosylhomocysteine, 2'-deoxycytidine, thymidine and cytidine [Leishmania donovani]; NEM (moderate inhibition) [Leishmania donovani]; Nucleosides (weak inhibition) [Leishmania donovani]; p-hydroxymercuribenzoate (DTT reverses; strong inhibition) [Leishmania donovani]; tubercidin (strong inhibition, substrate inhibition) [Leishmania donovani]; uridine (no inhibition) [Leishmania donovani]
KM: 0.00384 mM for 6-Methylmercaptopurine riboside (pH 7.5, 30ºC) [Leishmania donovani]; 0.033 mM for ATP (pH 7.5, 30ºC, with adenosine and ATP saturating concentrations) [Leishmania donovani]; 0.05 mM for ATP [Leishmania donovani]; 0.0833 mM for tubercidin (pH 7.5, 30ºC) [Leishmania donovani]
Specific activity: 11 µmol/min/mg [Leishmania donovani]
Source tissue: promastigote [Leishmania donovani]
Subunits: monomer (1 * 38250, SDS-PAGE) [Leishmania donovani]
Molecular weight: 37700 Da (gel filtration) [Leishmania donovani]; 38250 Da (1 * 38250, SDS-PAGE) [Leishmania donovani]
pH optimum: the pH-optimum is a function of the ATP/Mg2+ ratio [Leishmania donovani]; 7.5-8.5 (broad, dependent upon ATP/Mg2+ ratio) [Leishmania donovani]
Temperature optimum: 30 °C (assay at) [Leishmania donovani]
pI: 8.8 (isoelectric focusing) [Leishmania donovani]
pH stability: 8.5 (above, inhibition, with a high ATP/Mg2+ ratio) [Leishmania donovani]
Stability: bovine serum albumin stabilizes [Leishmania donovani]
Storage: -20°C, 2 months [Leishmania donovani]
Purification: ion exchange, gel filtration and affinity chromatography, 3250fold purification [Leishmania donovani]

Bhaumik, D.; Datta, A.K. Immunochemical and catalytic characteristics of adenosine kinase from Leishmania donovani (1989), J. Biol. Chem., 264, 4356-4361.
Organisms: Leishmania donovani
Substrates and products: ATP + adenosine -> ADP + AMP; ATP + formycin A -> ADP + formycin A 5'-phosphate
Metals and ions: KCl (activation, formycin A as substrate. Adenosine phosphorylation is neither stimulated nor inhibited); Mg2+ (requirement); Mg2+ (reactive species: MgATP2-)
Inhibitors (-): adenosine (no inhibition; strong, with formycin A as substrate); Formycin A (at very high concentrations, kinetics); NEM (moderate inhibition; strong inhibition with formycin A as substrate, adenosine protects); Polyclonal antibodies to adenosine kinase from Leishmania donovani (not from other eukaryotic sources)
KM: 0.016 mM for adenosine; 0.016 mM for adenosine (pH 7.5, 30ºC); 0.02-0.024 mM for ATP (formycin A); 0.02-0.024 mM for ATP (ATP in form of MgATP2-); 0.024 mM for Formycin A (pH 7.5, 30ºC)
kcat: 24 s-1 for adenosine (formycin A)
Temperature optimum: 30 °C (assay at)

Carson, D.A.; Kaye, J.; Seegmiller, J.E. Lymphospecific toxicity in adenosine deaminase deficiency and purine nucleoside phosphorylase deficiency: possible role of nucleoside kinase(s) (1977), Proc. Natl. Acad. Sci. USA, 74, 5677-5681.
Organisms: Homo sapiens
Protein: newborn
Substrates and products: ATP + adenosine -> ADP + AMP
Metals and ions: Mg2+ (requirement)
Source tissue: granulocyte (adult); heart; kidney; liver; lung; lymphocyte (adult); small intestine; thymus
Temperature optimum: 37 °C (assay at)

Leibach, T.K.; Spiess, G.I.; Neudecker, T.J.; Peschke, G.J.; Puchwein, G.; Hartmann, G.R. Purification and properties of adenosine kinase from dried brewers yeast (1971), Hoppe-Seyler's Z. Physiol. Chem., 352, 328-344.
Organisms: Saccharomyces cerevisiae
Substrates and products: ATP + adenosine -> ADP + AMP
Molecular weight: 38500 Da (gel filtration)

Schmidt, G.; Walker, R.D.; Konigk, E. Adenosine kinase from normal mouse erythrocytes and from Plasmodium chabaudi: partial purification and characterization (1974), Tropenmed. Parasitol., 25, 301-308.
Organisms: Plasmodium chabaudi
Substrates and products: ATP + adenosine -> ADP + AMP

von Schwartzenberg, K.; Kruse, S.; Reski, R.; Moffatt, B.; Laloue, M. Cloning and characterization of an adenosine kinase from Physcomitrella involved in cytokinin metabolism (1998), Plant J., 13, 249-257.
Organisms: Physcomitrium patens
Protein: moss
Substrates and products: ATP + adenosine -> ADP + AMP
Molecular weight: 37300 Da (predicted from cDNA sequence)
Cloning: expression in Escherichia coli

Recacha, R.; Talalaev, A.; DeLucas, L.J.; Chattopadhyay, D. Toxoplasma gondii adenosine kinase: expression, purification, characterization, crystallization and preliminary crystallographic analysis (2000), Acta Crystallogr. Sect. D, 56, 76-78.
Organisms: Toxoplasma gondii
Substrates and products: ATP + adenosine -> ADP + AMP; GTP + adenosine -> GDP + AMP (less efficient than ATP)
Metals and ions: Ca2+; Mg2+; Mn2+
Inhibitors (-): EDTA; Hg2+ (strong inhibition, reducing agent reverses); not influenced by DTT
Subunits: monomer (1 * 40000, SDS-PAGE)
Molecular weight: 38200 Da (gel filtration); 40000 Da (1 * 40000, SDS-PAGE)
pH range: 5-9
Temperature optimum: 37 °C (assay at)
Crystal structure: hanging-drop vapor-diffusion
Cloning: expression in Escherichia coli
Purification: ion exchange

Carret, C.; Delbecq, S.; Labesse, G.; Carcy, B.; Precigout, E.; Moubri, K.; Schetters, T.P.; Gorenflot, A. Characterization and molecular cloning of an adenosine kinase from Babesia canis rossi (1999), Eur. J. Biochem., 265, 1015-1021.
Organisms: Babesia canis rossi
Substrates and products: ATP + adenosine -> ADP + AMP (the enzyme is specific for nucleosides, it repels the entrance of phosphorylated sugars)
KM: 0.00007 mM for adenosine (pH 7.5, 37ºC)
Molecular weight: 41000 Da (SDS-PAGE, in agreement with the molecular mass expected from cDNA sequence)
Temperature optimum: 37 °C (assay at)
Crystal structure: molecular modelling
Cloning: expression in Escherichia coli

Barrado, P.; Rodriguez, M.J.; Jimenez, A.; Lobato, M.F. Expression in Escherichia coli of a recombinant adenosine kinase from Saccharomyces cerevisiae: purification, kinetics and substrate analyses (2003), Yeast, 20, 1145-1150.
Organisms: Saccharomyces cerevisiae
Substrates and products: ATP + 3'-amino-3'-deoxyadenosine -> ADP + 3'-amino-3'-deoxyadenosine 5'-phosphate; ATP + adenosine -> ADP + AMP (best substrates); ATP + cordycepin -> ADP + cordycepin 5'-phosphate
KM: 0.003 mM for adenosine; 0.26 mM for 3'-amino-3'-deoxyadenosine; 1.84 mM for 3'-deoxyadenosine
Cloning: expression in Escherichia coli

Faye, F.; Le Floc'h, F. Adenosine kinase of peach tree flower buds: purification and properties (1997), Plant Physiol. Biochem., 35, 15-22.
Organisms: Prunus persica
Protein: Batsch cv Redhaven, peach
Substrates and products: ATP + adenosine -> ADP + AMP (best substrates); CTP + adenosine -> CDP + AMP; GTP + adenosine -> GDP + AMP (less efficient than ATP); UTP + adenosine -> UDP + AMP
Metals and ions: KCl (strong activation, maximum activity at 100 mM); Mg2+ (0.3-0.4 mM, in the presence of K+); Mn2+ (at 0.4-0.5 mM, in the presence of K+); Rb+ (activation, at 100 mM, weaker than K+)
Inhibitors (-): 2'-deoxyadenosine (no inhibition); 3'-deoxyadenosine (no inhibition); ADP (non competitive with respect to adenosine and competitive with respect to ATP; product inhibition); AMP (mixed-type inhibition towards adenosine and ATP; product inhibition); GDP (non competitive with respect to adenosine and competitive with respect to ATP); N6-delta2-isopentenyl-adenosine (competitive with respect to adenosine); NH4+ (slight inhibition)
KM: 0.0018-0.006 mM for adenosine (pH 9, 25ºC); 0.2-0.7 mM for ATP (pH 9, 25ºC)
Source tissue: flower (buds)
Subunits: monomer (1 * 434000, SDS-PAGE)
Molecular weight: 45000 Da (gel filtration); 434000 Da (1 * 434000, SDS-PAGE)
pH optimum: 8.5-9.5
pH range: 8.5-9.5 (sharp drop of activity outside the range, especially between pH 6.5 and pH 8.5)
Storage: -25ºC, variable losses of activity
Purification: ammonium sulfate fractionation, gel filtration ion exchange and affinity chromatography

Faye, F.; Le Floc'h, F. Changes in the activity of peach bud adenosine kinase from the dormancy period to bud break (1999), J. Plant Physiol., 154, 471-476.
Organisms: Prunus persica
Substrates and products: ATP + adenosine -> ADP + AMP (variation in activity during autumn-winter periods)
Source tissue: flower

Laukens, K.; Lenobel, R.; Strnad, M.; Van Onckelen, H.; Witters, E. Cytokinin affinity purification and identification of a tobacco BY-2 adenosine kinase (2003), FEBS Lett., 533, 63-66.
Organisms: Nicotiana tabacum
Protein: tobacco, Bright Yellow 2
Localisation: cytosol
Molecular weight: 40000 Da (SDS-PAGE)
Storage: -70ΒΊC, soluble protein fractions, stable
Purification: affinity chromatography

Schumacher, M.A.; Scott, D.M.; Mathews, I.I.; Ealick, S.E.; Roos, D.S.; Ullman, B.; Brennan, R.G. Crystal structures of Toxoplasma gondii adenosine kinase reveal a novel catalytic mechanism and prodrug binding (2000), J. Mol. Biol., 296, 549-567.
Organisms: Toxoplasma gondii
Substrates and products: ATP + adenosine -> ADP + AMP

Maj, M.C.; Singh, B.; Gupta, R.S. Structure-Activity Studies on Mammalian Adenosine Kinase (2000), Biochem. Biophys. Res. Commun., 275, 386-393.
Organisms: Cricetulus griseus
Protein: chinese hamster
Substrates and products: ATP + adenosine -> ADP + AMP
KM: removal of residues 17 to 28 from the N-terminal end of the protein leads to an increase in the Km for adenosine. Removal of the first 10 residues from the C-terminal end causes a 5fold increase in the Km for ATP
Variants: removal of residues 17 to 28 from the N-terminal end of the protein leads to a progressive loss of activity from 100% to 3%. Deletions beyond residue M28 are devoid of activity. Removal of residues at the C-terminal end results in significant loss of activity. Deletions beyond residue R348 are inactive. Site-directed replacement of an aspartic acid redidue D316 leads to complete loss of activity
Thermal stability: removal of residues 17 to 28 from the N-terminal end of the protein leads to an increase in thermal instability

Maj, M.; Singh, B.; Gupta, R.S. The influence of inorganic phosphate on the activity of adenosine kinase (2000), Biochim. Biophys. Acta, 1476, 33-42.
Organisms: Bos taurus, Cricetulus griseus
Protein: beef [Bos taurus]; chinese hamster; CHO cells [Cricetulus griseus]
Substrates and products: ATP + adenosine -> ADP + AMP [Cricetulus griseus, Bos taurus]
Activators (+): phosphate (the degree of dependence varies among enzyme source and pH. At pH 6.2, complete dependence) [Cricetulus griseus, Bos taurus]
Inhibitors (-): adenosine [Bos taurus, Cricetulus griseus]
KM: 0.7-6.4 mM for adenosine (affinity increases asymptotically upon the addition of increasing phosphate from 1 to 50 mM) [Cricetulus griseus]
Source tissue: CHO cell [Cricetulus griseus]; liver (beef) [Bos taurus]
pH optimum: 7.4 (higher affinity for adenosine and lower sensitivity to substrate inhibition in the presence of phosphate) [Cricetulus griseus, Bos taurus]

Cook, W.J.; DeLucas, L.J.; Chattopadhyay, D. Crystal structure of adenosine kinase from Toxoplasma gondii at 1.8 A resolution (2000), Protein Sci., 9, 704-712.
Organisms: Toxoplasma gondii
Source tissue: tachyzoite
Crystal structure: molecular replacement and simulated annealing at 1.8 A resolution

Sinha, K.M.; Ghosh, M.; Das, I.; Datta, A.K. Molecular cloning and expression of adenosine kinase from Leishmania donovani: identification of unconventional P-loop motif (1999), Biochem. J., 339, 667-673.
Organisms: Leishmania donovani
Molecular weight: 37170 Da (calculated from cDNA sequence)

Mathews, I.I.; Erion, M.D.; Ealick, S.E. Structure of human adenosine kinase at 1.5.ANG. resolution (1998), Biochemistry, 37, 15607-15620.
Organisms: Homo sapiens
Protein: ADK (P55263)
Crystal structure: X-ray crystallography

Xiao-Bing, L.V.; Hai-Zhen, W.U.; Jiang, Y.E.; Yi, F.; Hui-Zhan, Z. Expression, purification and characterization of recombinant Saccharomyces cerevisiae adenosine kinase (2003), Acta Biochim. Biophys. Sin., 35, 666-670.
Organisms: Saccharomyces cerevisiae
Substrates and products: ATP + 2'-deoxy-adenosine -> ADP + 2'-deoxy-AMP; ATP + adenosine -> ADP + AMP; ATP + cytidine -> ?; ATP + guanosine -> ?; ATP + inosine -> ADP + inosine 5'-phosphate; ATP + uridine -> ?
KM: 0.0035 mM for adenosine (pH 8.0, 37ºC); 0.1 mM for ATP (pH 8.0, 37ºC); 0.66 mM for 2'-deoxyadenosine (pH 8.0, 37ºC); 0.8 mM for Inosine (pH 8.0, 37ºC); 0.86 mM for uridine (pH 8.0, 37ºC); 0.9 mM for cytidine (pH 8.0, 37ºC); 2.24 mM for guanosine (pH 8.0, 37ºC)
kcat: 0.5 s-1 for guanosine (51fold reduction); 0.583 s-1 for Inosine (44fold reduction); 1 s-1 for 2'-deoxyadenosine (25fold reduction); 1.02 s-1 for cytidine (25fold reduction); 1.67 s-1 for uridine (15fold reduction); 25.5 s-1 for adenosine
Subunits: monomer (1 * 37000, SDS-PAGE)
Molecular weight: 36400 Da (predicted from amino acid sequence); 37000 Da (1 * 37000, SDS-PAGE)
Temperature optimum: 37 °C (assay at)
Storage: -20ºC, 10% glycerol, purified preparation
Cloning: expression in Escherichia coli
Purification: ammonium sulfate fractionation and chromatography on DEAE-Sepharose, 20fold purification

Wu, J.Z.; Larson, G.; Walker, H.; Shim, J.H.; Hong, Z. Phosphorylation of ribavirin and viramidine by adenosine kinase and cytosolic 5'-nucleotidase II: Implications for ribavirin metabolism in erythrocytes (2005), Antimicrob. Agents Chemother., 49, 2164-2171.
Organisms: Cricetulus griseus
Natural substrates and products: ATP + adenosine -> ADP + AMP
Substrates and products: ATP + ribavirin -> ADP + ribavirin 5'-phosphate (very low activity); ATP + viramidine -> ADP + viramidine 5'-phosphate (very low activity)
Metals and ions: Mg2+ (at 1.5 mM MgCl2)
Activators (+): no inhibition by phosphate, the activity in higher in phosphate buffer compared to HEPES buffer
KM: 0.0032 mM for adenosine (recombinant enzyme, pH 7.3, 37°C, phosphate buffered saline); 0.54 mM for ribavirin (recombinant enzyme, pH 7.3, 37°C, phosphate buffered saline); 7.7 mM for viramidine (recombinant enzyme, pH 9.0, 37°C, phosphate buffered saline); 7.8 mM for ribavirin (recombinant enzyme, pH 7.3, 37°C, 0.1 M HEPES buffer); 16 mM for viramidine (recombinant enzyme, pH 7.3, 37°C, phosphate buffered saline)
kcat: 0.16 s-1 for viramidine (recombinant enzyme, pH 7.3, 37°C, phosphate buffered saline); 0.26 s-1 for viramidine (recombinant enzyme, pH 9.0, 37°C, phosphate buffered saline); 0.62 s-1 for ribavirin (recombinant enzyme, pH 7.3, 37°C, 0.1 M HEPES buffer); 1.8 s-1 for ribavirin (recombinant enzyme, pH 7.3, 37°C, phosphate buffered saline); 13 s-1 for adenosine (recombinant enzyme, pH 7.3, 37°C, phosphate buffered saline)
Source tissue: CHO cell
pH optimum: 7.3 (assay at)
Temperature optimum: 37 °C (assay at)
Cloning: expression in Escherichia coli
Purification: recombinant enzyme from Escherichia coli to homogeneity

Datta, R.; Das, I.; Sen, B.; Chakraborty, A.; Adak, S.; Mandal, C.; Datta, A.K. Mutational analysis of the active-site residues crucial for catalytic activity of adenosine kinase from Leishmania donovani (2005), Biochem. J., 387, 591-600.
Organisms: Leishmania donovani
Reaction and mechanism: ATP + adenosine = ADP + AMP (residues G62, D299, R69, and R131 are crucial for catalytic activity)
Natural substrates and products: ATP + adenosine -> ADP + AMP
Metals and ions: Mg2+ (at 1.5 mM MgCl2)
Inhibitors (-): Phenylglyoxal (inhibition levels of wild-type and mutant enzymes, overview)
KM: 0.015 mM for adenosine (pH 7.5, 30°C, recombinant mutant R69A); 0.016 mM for adenosine (pH 7.5, 30°C, recombinant mutants R131A and R69K/R131A); 0.017 mM for adenosine (pH 7.5, 30°C, recombinant mutant R69K); 0.02 mM for adenosine (pH 7.5, 30°C, recombinant wild-type enzyme); 0.042 mM for ATP (pH 7.5, 30°C, recombinant wild-type enzyme); 0.068 mM for ATP (pH 7.5, 30°C, recombinant mutant R69A); 0.071 mM for ATP (pH 7.5, 30°C, recombinant mutant R131A); 0.278 mM for ATP (pH 7.5, 30°C, recombinant mutant R69K); 1.282 mM for ATP (pH 7.5, 30°C, recombinant mutant R69K/R131A)
kcat: 0.006 s-1 for adenosine (pH 7.5, 30°C, recombinant mutant R69K/R131A); 0.008 s-1 for ATP (pH 7.5, 30°C, recombinant mutant R69K/R131A); 0.029 s-1 for ATP (pH 7.5, 30°C, recombinant mutant R69A); 0.032 s-1 for ATP (pH 7.5, 30°C, recombinant mutant R69K); 0.038 s-1 for adenosine (pH 7.5, 30°C, recombinant mutant R69A); 0.043 s-1 for adenosine (pH 7.5, 30°C, recombinant mutant R69K); 0.052 s-1 for ATP (pH 7.5, 30°C, recombinant mutant R131A); 0.065 s-1 for adenosine (pH 7.5, 30°C, recombinant mutant R131A); 1.2 s-1 for ATP (pH 7.5, 30°C, recombinant wild-type enzyme); 1.4 s-1 for adenosine (pH 7.5, 30°C, recombinant wild-type enzyme)
Variants: D299A (site-directed mutagenesis, inactive mutant, slightly reduced AMP binding ability compared to the wild-type enzyme); G62D (site-directed mutagenesis, inactive mutant, no AMP binding ability); R131A (site-directed mutagenesis, inactive mutant, reduced catalytic activity and highly reduced AMP binding ability compared to the wild-type enzyme); R69A (site-directed mutagenesis, reduced reduced catalytic activity and AMP binding ability compared to the wild-type enzyme); R69K (site-directed mutagenesis, reduced catalytic activity and slightly reduced AMP binding ability compared to the wild-type enzyme); R69K/R131A (site-directed mutagenesis, highly reduced catalytic activity and AMP binding ability compared to the wild-type enzyme)
Subunits: modeling of the three-dimensional structures of wild-type and mutant enzymes, overview
pH optimum: 7.5 (assay at)
Temperature optimum: 30 °C (assay at)
Cloning: expression of His-tagged wild-type and mutant enzymes in Escherichia coli strain M15
Purification: recombinant His-tagged wild-type and mutant enzymes from Escherichia coli strain M15 by nickel affinity chromatography
Names used: ADK

Rais, R.H.; Al Safarjalani, O.N.; Yadav, V.; Guarcello, V.; Kirk, M.; Chu, C.K.; Naguib, F.N.; el Kouni, M.H. 6-Benzylthioinosine analogues as subversive substrate of Toxoplasma gondii adenosine kinase: activities and selective toxicities (2005), Biochem. Pharmacol., 69, 1409-1419.
Organisms: Toxoplasma gondii
Protein: wild-type strain RH and enzyme-deficient mutant strain TgAK-3, cultured in mice or human fibroblasts
Natural substrates and products: ATP + adenosine -> ADP + AMP (enzyme shows highest activity of all enzymes involved in the adenosine salvage metabolism)
Substrates and products: ATP + adenosine -> ADP + AMP
Metals and ions: Mg2+ (at 5 mM MgCl2)
Inhibitors (-): 2,4,6-trimethyl-6-benzylthioinosine; 2,4-dichloro-6-benzylthioinosine; 2-chloro-6-benzylthioinosine; 2-chloro-6-fluoro-6-benzylthioinosine; 2-fluoro-6-benzylthioinosine; 2-methyl-6-benzylthioinosine; 3,4-dichloro-6-benzylthioinosine; 3-methyl-6-benzylthioinosine; 3-nitro-6-benzylthioinosine; 3-trifluoromethyl-6-benzylthioinosine; 4-acetoxy-6-benzylthioinosine; 4-bromo-6-benzylthioinosine; 4-chloro-6-benzylthioinosine; 4-cyano-6-benzylthioinosine; 4-fluoro-6-benzylthioinosine; 4-methoxy-6-benzylthioinosine; 4-methyl-6-benzylthioinosine; 4-nitro-6-benzylthioinosine; 4-tert-butyl-6-benzylthioinosine; 4-trifluoromethoxy-6-benzylthioinosine; 6-benzylthioinosine; IC50 values and toxicities, i.e. rates of survival, of the 6-benzylthioinosine derivatives in wild-type strain RH and in the mutant strain TgAK-3 in human fibrobalsts, effects of 6-benzylthioinosine and derivatives 2-cyano-6-benzylthioinosine and 2,4-dichloro-6-benzylthioinosine on survival of mice infected with the wild-type strain RH, overview; pyrimethamine; Sulfadiazine
Ki: 0.0007 mM for 2,4-dichloro-6-benzylthioinosine (pH 7.4, 37°C, recombinant enzyme); 0.0009 mM for 4-cyano-6-benzylthioinosine (pH 7.4, 37°C, recombinant enzyme); 0.0011 mM for 4-nitro-6-benzylthioinosine (pH 7.4, 37°C, recombinant enzyme); 0.0012 mM for 4-fluoro-6-benzylthioinosine (pH 7.4, 37°C, recombinant enzyme); 0.0013 mM for 3-methyl-6-benzylthioinosine (pH 7.4, 37°C, recombinant enzyme); 0.0014 mM for 2-chloro-6-benzylthioinosine (pH 7.4, 37°C, recombinant enzyme); 0.0015 mM for 2-methyl-6-benzylthioinosine (pH 7.4, 37°C, recombinant enzyme); 0.0021 mM for 4-chloro-6-benzylthioinosine (pH 7.4, 37°C, recombinant enzyme); 0.0024 mM for 6-benzylthioinosine (pH 7.4, 37°C, recombinant enzyme); 0.0025 mM for 3,4-dichloro-6-benzylthioinosine (pH 7.4, 37°C, recombinant enzyme); 0.0026 mM for 4-methoxy-6-benzylthioinosine (pH 7.4, 37°C, recombinant enzyme); 0.0029 mM for 3-trifluoromethyl-6-benzylthioinosine (pH 7.4, 37°C, recombinant enzyme); 0.003 mM for 3-nitro-6-benzylthioinosine (pH 7.4, 37°C, recombinant enzyme); 0.0033 mM for 4-methyl-6-benzylthioinosine (pH 7.4, 37°C, recombinant enzyme); 0.0075 mM for 4-bromo-6-benzylthioinosine (pH 7.4, 37°C, recombinant enzyme); 0.0377 mM for 2-chloro-6-fluoro-6-benzylthioinosine (pH 7.4, 37°C, recombinant enzyme); 0.096 mM for 4-acetoxy-6-benzylthioinosine (pH 7.4, 37°C, recombinant enzyme); 0.113 mM for 4-tert-butyl-6-benzylthioinosine (pH 7.4, 37°C, recombinant enzyme); 0.141 mM for 4-trifluoromethoxy-6-benzylthioinosine (pH 7.4, 37°C, recombinant enzyme); 0.15 mM for 2,4,6-trimethyl-6-benzylthioinosine (pH 7.4, 37°C, recombinant enzyme)
Subunits: x * 75000, about, recombinant enzyme
Molecular weight: 75000 Da (x * 75000, about, recombinant enzyme)
pH optimum: 7.4 (assay at)
Temperature optimum: 37 °C (assay at)
Storage: -75°C, pure enzyme, 20 mM Tris-HCl, pH 8.0, 15 mM 2-mercaptoethanol, stable for months
Cloning: overexpression of the soluble enzyme in Escherichia coli strain BL21(DE3)
Purification: recombinant enzyme from Escherichia coli strain BL21(DE3) by 3 steps of ion exchange chromatography, to homogeneity
Application: medicine (the enzyme is an excellent target for chemotherapy with 6-substituted purine nucleosides being potential selective antitoxoplasmic agents)
Names used: AK

Sahin, B.; Kansy, J.W.; Nairn, A.C.; Spychala, J.; Ealick, S.E.; Fienberg, A.A.; Greene, R.W.; Bibb, J.A. Molecular characterization of recombinant mouse adenosine kinase and evaluation as a target for protein phosphorylation (2004), Eur. J. Biochem., 271, 3547-3555.
Organisms: Mus musculus
Protein: Adk (P55264) (isozymes AK-L and AK-S; a long and a short isozyme, i.e. AK-L and AK-S)
Natural substrates and products: ATP + adenosine -> ADP + AMP
Metals and ions: Mg2+
KM: 0.00002 mM for adenosine (recombinant isozymes AK-S and AK-L, pH 7.5, 37°C)
Source tissue: brain; brain stem (low expression level); central nervous system; cerebellum; heart (low expression level); hippocampus; hypothalamus; intestine (low expression level); kidney; liver (highest enzyme expression level); lung (low expression level); medial septum (brain, low expression level); midbrain (low expression level); isozyme AK-L and AK-S expression patterns; spleen; testis
Post-translational modification: phosphoprotein (the recombinant isozymes AK-L and AK-S became phosphorylated by protein kinase C, no significant phosphorylation level by protein kinases PKA, PKG, MAPK, CK2, and Cdk1, overview)
Subunits: x * 45000, recombinant His-tagged isozyme AK-L, SDS-PAGE, x * 43500, recombinant His-tagged isozyme AK-S, SDS-PAGE
Molecular weight: 43500 Da (x * 45000, recombinant His-tagged isozyme AK-L, SDS-PAGE, x * 43500, recombinant His-tagged isozyme AK-S, SDS-PAGE); 45000 Da (x * 45000, recombinant His-tagged isozyme AK-L, SDS-PAGE, x * 43500, recombinant His-tagged isozyme AK-S, SDS-PAGE)
pH optimum: 7.5 (assay at)
Temperature optimum: 37 °C (assay at)
Thermal stability: 95 °C (inactivation at)
Cloning: 2 isozymes AK-L and AK-S, DNA and amino acid sequence determination and analysis, overexpression of His-tagged proteins in Escherichia coli strain BL21(DE3)
Purification: recombinant His-tagged isozymes AK-L and AK-S from Escherichia coli strain BL21(DE3) by nickel affinity chromatography
Names used: AK

Schoor, S.; Moffatt, B.A. Applying high throughput techniques in the study of adenosine kinase in plant metabolism and development (2004), Front. Biosci., 9, 1771-1781.
Organisms: Arabidopsis thaliana, Solanum lycopersicum, Avicennia marina, Medicago truncatula, Nicotiana tabacum, Populus sp., Spinacia oleracea, Physcomitrium patens
Protein: 2 isozymes ADK1 and ADK2 [Arabidopsis thaliana, Solanum lycopersicum]; a moss [Physcomitrium patens]
Natural substrates and products: ATP + adenosine -> ADP + AMP (the enzyme is involved in adenosine and adenine salvage and interconversion of cytokinin ribosides and nucleotides, housekeeping enzymes, essential for maintainance of S-adenosyl-methionine-dependent transmethylation activities, metabolic role, overview) [Arabidopsis thaliana]; ATP + adenosine -> ADP + AMP (the enzyme is involved in adenosine and adenine salvage and interconversion of cytokinin ribosides and nucleotides, metabolic role, overview) [Spinacia oleracea, Populus sp., Solanum lycopersicum, Avicennia marina, Medicago truncatula]; ATP + adenosine -> ADP + AMP (the enzyme is involved in adenosine and adenine salvage and interconversion of cytokinin ribosides and nucleotides, part of the defense response against viral infection, metabolic role, overview) [Nicotiana tabacum]; ATP + adenosine -> ADP + AMP (the enzyme is involved in adenosine and adenine salvage and interconversion of cytokinin ribosides and nucleotides, the metabolic route also utilizes exogenously fed and incorporated isopentenyladenosine involving the enzyme, metabolic role, overview) [Physcomitrium patens]; the organism prefers the minor route of adenosine salvage/recycling via adenosine deaminase, EC 3.5.4.4, and adenosine nucleosidase, EC 3.2.2.9, compared to the major route via adenosine kinase, overview [Avicennia marina]
Substrates and products: ATP + adenosine -> ADP + AMP [Spinacia oleracea, Populus sp., Nicotiana tabacum, Arabidopsis thaliana, Solanum lycopersicum, Physcomitrium patens, Avicennia marina, Medicago truncatula]
Metals and ions: Mg2+ [Spinacia oleracea, Populus sp., Nicotiana tabacum, Arabidopsis thaliana, Solanum lycopersicum, Physcomitrium patens, Avicennia marina, Medicago truncatula]; divalent cation requirement [Spinacia oleracea, Populus sp., Nicotiana tabacum, Arabidopsis thaliana, Solanum lycopersicum, Physcomitrium patens, Avicennia marina, Medicago truncatula]
Activators (+): enzyme expression in increased due to pathogen infection or abiotic stresses [Nicotiana tabacum]; enzyme expression is increased 2-3fold in reponse to increased methylation activity, e.g. during salt stress and enhanced glycine betaine production [Spinacia oleracea]; salt stress induces the enzyme as well as the adenosine nucleosidase by 2 and 1.5fold, respectively, the enzyme responses to increased S-adenosyl-L-methionine-dependent methylation activity [Avicennia marina]; the activity of both isozymes is increased by 1.5-3.5fold in case of increased methylation activity, e.g. during highe cell wall synthesis rates or during xylogenesis [Populus sp.]; the activity of both isozymes is increased by 1.5-3.5fold in case of increased methylation activity, e.g. during higher cell wall synthesis rates, apoptosis does not influence enzyme levels [Arabidopsis thaliana]
Inhibitors (-): Begomovirus AL2 (Begomovirus protein expressed in infected tobacco plants inactivates the adenosine kinase) [Nicotiana tabacum]; Curtovirus L2 (Curtovirus protein expressed in infected tobacco plants inactivates the adenosine kinase) [Nicotiana tabacum]; enzyme activity decreases by 5.5fold in senescent cell cultures, apoptosis does not influence enzyme levels [Arabidopsis thaliana]
Source tissue: callus [Arabidopsis thaliana]; cell culture [Nicotiana tabacum]; cell culture (enzyme activity decreases by 5.5fold in senescent cell cultures, 1.5-3.5fold increased activity of both isozymes during cell wall synthesis) [Arabidopsis thaliana]; chloronema [Physcomitrium patens]; flower bud (high expression level of both isozymes) [Arabidopsis thaliana]; leaf [Avicennia marina]; leaf (low expression level of both isozymes) [Arabidopsis thaliana]; meristem (high expression level of both isozymes) [Arabidopsis thaliana]; tissue expression level analysis, the isozymes have similar expression patterns, except in case of microgametogenesis, where isozyme ADK1 is upregulated while isozyme ADK2 is not, ADK1 is the major isozyme [Arabidopsis thaliana]; transcript profiling [Populus sp.]; transcript profiling of isozymes ADK1 and ADK2, during desiccation the enzyme expression level remains constant up to 27 days after pollination, then decreases, and peaking again at day 43, then decreases again, overview [Solanum lycopersicum]; transcript profiling, during desiccation the enzyme expression level remains constant up to 18-20 days after pollination, then decreases, overview [Medicago truncatula]; root (highest expression level of both isozymes) [Arabidopsis thaliana]; seed [Arabidopsis thaliana, Solanum lycopersicum, Medicago truncatula]; silique (expanding green siliques contain a 4fold higher expression of isozyme ADK1 compared to isozyme ADK2) [Arabidopsis thaliana]; TBY-2 cell [Nicotiana tabacum]; xylem (high enzyme activity) [Populus sp.]
Variants: ADK gene silencing induces the expression of S-adenosyl-L-homocysteine hydrolase resulting in up to 40fold higher S-adenosyl-L-homocysteine levels compared to wild-type plants, completely enzyme-deficient insertion mutants cannot be recovered, while mutants showing less than 10% residual activity are viable with altered phenotypes including small, rounded and wavy leaves and delayed senescence [Arabidopsis thaliana]
Names used: ADK [Spinacia oleracea, Populus sp., Nicotiana tabacum, Arabidopsis thaliana, Solanum lycopersicum, Physcomitrium patens, Avicennia marina, Medicago truncatula]